# PAM16
Organism: Homo sapiens
Identifier: Q9Y3D7
Protein name: Mitochondrial import inner membrane translocase subunit TIM16

Regulation collected from pathway and interaction resources:
Binding partners, no direction known: DNAJC15 [HINT, IntAct; PMID 23263864, 33961781]

Intercellular roles and location: intracellular